Strategic Synthesis of ‘Picket Fence’ Porphyrins Based on Nonplanar Macrocycles
Strategic Synthesis of ‘Picket Fence’ Porphyrins Based on Nonplanar Macrocycles . Karolis Norvaiša, et al. European J Org Chem. 2021 Mar 26;2021(12):1871-1882. PMC8048935, SF1

Synthetic pathways for the target compounds: Conventional route consisting of a 3 step synthesis including condensation, demethylation, and acylation steps; Alternatively, a pre‐functionalization pathway consisting of 2 steps to include the preparation of aldehyde and porphyrin condensation to yield the target compound; Aldehydes 9A, 10A, 8 and 9 were successfully re‐crystallized forming crystalline compounds that were later analyzed via X‐ray crystallography, non‐essential hydrogen atoms, solvent, and counter anion molecules omitted for clarity, thermal ellipsoids give 50 % probability.
